EC 3.2.1.22: alpha-galactosidase (BRENDA) (part 17 of 19)
Reaction: Hydrolysis of terminal, non-reducing alpha-D-galactose residues in alpha-D-galactosides, including galactose oligosaccharides, galactomannans and galactolipids

Thermal stability (continued):
- 85 °C (pH 7, 20 mM Tris-HCl buffer, 1 mg/ml protein concentration, 50% loss of activity after 6 h); Thermotoga maritima [Miller 2001]
- 89.8 °C (melting temperature of the wild type enzyme); Thermotoga maritima [Comfort 2007]
- 90 °C (130 min, 50% loss in activity); Thermotoga neapolitana [McCutchen 1996]
- 90 °C (half-life 45 min); Thermothielavioides terrestris [Saad 2012]
- 90 °C (pH 7, 20 mM Tris-HCl buffer, 1 mg/ml protein concentration, 50% loss of activity after 70 min); Thermotoga maritima [Miller 2001]

Stability:
- 0.01% bovine serum albumin stabilizes enzyme stability; Umbelopsis vinacea [Shibuya 1997]
- enzyme displays remarkable resistance to proteases; Rhizomucor miehei [Katrolia 2012]
- enzyme immobilization in a cellulose film preserves 97% of the initial enzyme activity. The enzyme maintains above 80% of its original activity after 10 consecutive reuses of the film; Debaryomyces hansenii [Baffa Junior 2018]
- human serum albumin stabilizes; Rattus norvegicus [Brady 1967]
- Mn2+ and reducing agents stabilizes activity in cell free extract; Escherichia coli [Dey 1972]
- the enzyme is protease-resistant, when combined with trypsin, the enzyme retained over 90% degradability to soybean meal; Rhizopus sp. ACCC 30795 [Cao 2009b]
- the enzyme shows strong resistance to trypsin and proteinase K digestion. After treatment at 37°C for 1 h with trypsin and proteinase K, the enzyme retained 102.1% and 114% of its initial activity, respectively; Sphingomonas sp. [Zhou 2012]
- the enzyme unfolds at 2.7 M urea in the absence of 2,6-dithiopurine, and at 3 M urea in the presence of 2,6-dithiopurine. 2,6-dithiopurine is able to stabilize the enzyme against thermal and urea-induced denaturation; Homo sapiens [Citro 2016]

Storage:
- -15°C, no decrease in activity; Umbelopsis vinacea [Crueger 1984]
- -20°C, 30% glycerol or 10% sucrose, 3 months; Poterioochromonas malhamensis [Dey 1981b]
- -20°C, 4-5 days, 60-70% loss of activity; Thermomyces lanuginosus [Rezessy-Szabo 2007b]
- -20°C, ammonium sulfate pellet; Trifolium repens [Williams 1978]
- 0°C, 2 weeks; Rattus norvegicus [Brady 1967]
- 0°C, 5 months; Limosilactobacillus fermentum [Garro 1993]
- 4°C, 0.02 M sodium phosphate buffer, pH 6, 10 months; Acremonium chrysogenum [Zaprometova 1990]
- 4°c, 10 mM sodium citrate, 0.01% NaN3, pH 6.5, one year; Phaseolus vulgaris [Dhar 1994]
- 4°C, 3 months, McIlvaine buffer containing thymol; Castanea sativa [Dey 1981a]
- 4°C, 30 days, 64% of activity retained; Limosilactobacillus fermentum [Schuler 1985]
- 4°C, 4-5 days, 60-70% loss of activity; Thermomyces lanuginosus [Rezessy-Szabo 2007b]
- 4°C, 6 months, loss of activity less then 10%; Umbelopsis vinacea [Shibuya 1997]
- 4°C, pH 4-5, stable for several months; Phanerodontia chrysosporium [Brumer III 1999b]
- 4°C, pH 5, less than 5% loss of activity after 6 months; Helianthus annuus [Kim 2003]
- 4°C, pH 6, 1 mg/ml human serum albumin or 5% polyvinylpyrolidone, less than 3% per month loss in activity; Homo sapiens [Bishop 1981]
- 4°C, several months; Aspergillus tamarii, Phanerodontia chrysosporium [Civas 1984a, Brumer III 1999a]
- 4°C, six months; Lens culinaris [Dey 1994]
- 5°C, at least 3 days, dialysed (NH4)2SO4 precipitates, at least 1 month; Homo sapiens [Rietra 1972]
- highly stable in freeze-dried form or in buffered solutions containing 10-20% (w/v) NaCl; Thermomyces lanuginosus [Rezessy-Szabo 2007b]

Organic solvents:
- after purification by three-phase partitioning method, enzyme shows improved acivity in organic solvents; Aspergillus oryzae [Dhananjay 2009]
- Butanol (A1 retains enzymatic activity in 100% butanol, A2 retains activity in 20% butanol); Homo sapiens [Mapes 1973a]

Crystal structure:
- construction of structural models of mutant enzyme responsible for Fabry disease and calculation of indexes. Structural changes in the classic Fabry disease group are generally large and tend to be in the core region of a protein or located in the functionally important region, including the active-site pocket. Structural changes in the variant Fabry disease group are small or localized on the surface of the molecule far away from the activte site. Structural changes due to amino acid substitutions for which substrate analogues are effective for improving the stability or transportation are small or localized on the molecular surface; Homo sapiens [Sugawara 2008]
- crystal structures of tetrameric Saccharomyces cerevisiae alpha-galactosidase and its complexes with the substrates melibiose and raffinose have been determined to 1.95, 2.40, and 2.70 A resolution. The monomer folds into a catalytic (alpha/beta)8 barrel and a C-terminal beta-sandwich domain with unassigned function; Saccharomyces cerevisiae [Fernandez-Leiro 2010b]
- hanging drop vapor diffusion method, using 100 mM MES-NaOH buffer, pH 6.2, containing 12% (w/v) PEG (polyethylene glycol) 6000 or 100 mM MES-NaOH buffer containing 10% (w/v) PEG 10000, at 20°C; Bacteroides thetaiotaomicron [Okuyama 2009]
- hanging drop vapor diffusion method, using 25% (w/v) PEG 4000, 200 mM (NH4)2SO4, and 100 mM NaCH3COO, pH 4.6, at 20°C; Homo sapiens [Guce 2010]
- hanging-drop method, structure of alpha-galactosidase is determined at 1.54 A resolution and its complex with the competitive inhibitor beta-D-galactose refined at 2.0 A resolution; Trichoderma reesei [Golubev 2004]
- hanging-drop vapor diffusion method, crystal structure determined at 1.5 A resolution; Oryza sativa [Fujimoto 2003]
- in vitro deglycosylated protein, sitting drop vapor diffusion method, using 18-20% (w/v) PEG 3350, 0.1 M bis-tris propane pH 7.5-8.5, and 0.2 M KSCN; Saccharomyces cerevisiae [Fernandez-Leiro 2010a]
- polyethylene glycol 4000 solution, hanging drop method, orthorhombic space group; Trichoderma reesei [Golubev 1993]
- rhombic plate chrystals; Trametes cinnabarina [Mitsutomi 1984]
- the crystal structure of alpha-galactosidase from Lactobacillus acidophilus NCFM (LaMel36A) is determined by single-wavelength anomalous dispersion. In addition, a 1.58-A-resolution crystallographic complex with alpha-D-galactose at substrate binding subsite-1 is determined. LaMel36A has a largeN-terminal twisted beta-sandwich domain, connected by a long alpha-helix to the catalytic (beta/alpha)8-barrel domain, and a C-terminal beta-sheet domain; Lactobacillus acidophilus [Fredslund 2011]
- vapor diffusion method, using 80 mM sodium acetate, 20% (w/v) polyethylene glycol 4000, and 6.4% (v/v) isopropanol; Geobacillus stearothermophilus [Merceron 2012]
- vapour-diffusion method. Crystals of AgaA A355E belong to space group P3(1) 21 or P3(2) 21,with unit-cell parameters a = b = 150.1, c = 233.2 A; Geobacillus stearothermophilus [Foucault 2006]
- vapour-diffusion method. Crystals of AgaB belong to space group I222 or I2(1)2(1)2(1),with unit-cell parameters a = 87.5, b = 113.13, c = 161.6 A; Geobacillus stearothermophilus [Foucault 2006]

Cloning:
- cloned to an improved baculovirus vector and expressed in insect cells at optimized growth conditions, the purified enzyme is taken up by Fabry fibroblasts in culture resulting in normal enzyme levels; Homo sapiens [Chen 2000a]
- Cos-cells; Homo sapiens [Ishii 1993]
- expressed in Escherichia coli and in Methylotrophic yeast Ogataea minuta TK5-3/Ura cells; Homo sapiens [Tsukimura 2011]
- expressed in Escherichia coli as a His-tagged fusion protein; Flavobacterium sp., Aspergillus nidulans [Zhou 2010, Nakai 2010]
- expressed in Escherichia coli BL-21(DE3) cells; Thermotoga maritima [Comfort 2007]
- expressed in Escherichia coli BL21 (DE3) cells; Limosilactobacillus fermentum [Carrera-Silva 2006]
- expressed in Escherichia coli BL21(DE3) cells; Rhizopus sp. ACCC 30795, Sphingomonas sp. [Cao 2009b, Zhou 2012]
- expressed in Escherichia coli BL21(lambdaDE3) cells; Bifidobacterium longum subsp. Longum [Sasaki 2021]
- expressed in Escherichia coli MV1184 cells; Bacteroides thetaiotaomicron [Okuyama 2009]
- expressed in Escherichia coli RM448 cells; Geobacillus stearothermophilus [Merceron 2012]
- expressed in Escherichia coli Rosetta (DE3) cells; Pseudoalteromonas sp. KMM 701 [Golotin 2016]
- expressed in Escherichia coli Rosetta(DE3) cells; Pseudoalteromonas sp. [Bakunina 2014]
- expressed in Escherichia coli strain BL21(DE3)-RIL; Saccharolobus solfataricus [Brouns 2006]
- expressed in Escherichia coli strain Origami (DE); Oryza sativa [Li 2007]
- expressed in Escherichia coli TOP10 or XL1 cells; Pseudoalteromonas sp. [Balabanova 2010]
- expressed in Pichia pastoris; Bispora sp. [Wang 2010]
- expressed in Pichia pastoris as a His-tagged fusion protein; Rasamsonia emersonii [Simila 2010]
- expressed in Pseudomonas chlororaphis; Streptomyces coelicolor [Solaiman 2018]
- expressed in Saccharomyces cerevisiae BJ3505 cells; Saccharomyces cerevisiae [Fernandez-Leiro 2010a]
- expressed in Sf9 insect cells; Arabidopsis thaliana [Peters 2010]
- expressed in Trichoplusia ni insect cells; Homo sapiens [Guce 2010]
- expression in COS-7 cell; Homo sapiens [Park 2009]
- expression in Escherichia coli; Geobacillus stearothermophilus, Thermotoga maritima, Thermus sp. T2, Lactiplantibacillus plantarum, Thermotoga neapolitana, Fusarium sp., Yersinia pestis, Halalkalibacterium halodurans, Rhizomucor miehei [Fridjonsson 1999, Liebl 1998, Ishiguro 2001, Silvestroni 2002, Miller 2001, Cao 2009a, Cao 2008, Anggraeni 2008, Katrolia 2012]
- expression in murine fibroblast; Homo sapiens [Hamanaka 2008]
- expression in Pichia pastoris; Glycine max, Coffea sp. [Davis 1996, Zhu 1996]
- expression in Pichia pastoris. Purified recombinant enzyme is taken up by fibroblasts dericed from fabry disease patients and normal enzyme levels can be restored under theses conditions; Homo sapiens [Chen 2000b]
- expression in Saccharomyces cerevisiae; Umbelopsis vinacea [Shibuya 1999]
- expression of mutant enzyme S65T, S65A and E66D by using an expression system with baculovirus/insect cells, expression in COS cells; Homo sapiens [Ishii 2000]
- expression with Autographa californica nuclear polyhedrosis virus; Homo sapiens [Coppola 1994]
- heterologous expression in Nicotiana tabacum var. Petite Havana using chloroplast transformation vector pLD-cut, modification of chloroplast ultrastructures in cutinase transplastomic lines, phenotype, overview; Fusarium solani [Dedieu 2013]
- highly expression in transgenic mice; Homo sapiens [Kase 1998]
- mutant enzymes Q279E and R301Q are expressed in Sf9 cells; Homo sapiens [Kase 2000]
- mutants expressed in COS-7 cells; Homo sapiens [Ishii 2007]
- overexpression in CHO cells; Homo sapiens [Ioannou 1992]
- overexpression in Sf9 cells infected with recombinant baculovirus, expression in COS-7 cells; Homo sapiens [Yasuda 2004]
- overexpression of alpha-galactosidase AgaA A355E in Escherichia coli; Geobacillus stearothermophilus [Foucault 2006]
- overexpression of alpha-galactosidase AgaB in Escherichia coli; Geobacillus stearothermophilus [Foucault 2006]
- transgenic mouse expressing human mutant alpha-galactosidase R301Q in an endogenous enzyme deficient background is a biochemical animal model for studying active site specific chaperone therapy for Fabry disease. Oral administration of 1-deoxygalactonojirimycin, a competitive inhibitor of alpha-galactosidase A and an effective active-site specific chaperone for Fabry disease, at 0.05 mM in the drinking water of the mice for 2 weeks results in 13.8-, 3.3-, 3.9-, and 2.6fold increase in enzyme activities in the heart, kidney, spleen and liver, respectively; Homo sapiens [Ishii 2004]

Purification:
- acetone precipitation and DEAE-Sepharose column chromatography; Pleurotus floridanus [Ramalingam 2007]
- affinity precipitation with alginate results in 40fold purification with 43% activity yield; Vicia faba [Celem 2008]
- alpha-galactosidase 1; Carica papaya [Soh 2006]
- alpha-galactosidase 2; Carica papaya [Soh 2006]
- alpha-galactosidase 3; Carica papaya [Soh 2006]
- ammonium sulfate fractionation, Sephacryl S-200 gel filtration; Penicillium griseoroseum [Falkoski 2006]
- ammonium sulfate fractionation, Sephadex G-100 gel filtration, CM-Sepharose Fast Flow column chromatography; Glycine max [Falkoski 2006]
- ammonium sulfate fractionation, Sepharose CL-6B column chromatography, DEAE-Sepharose FF column chromatography, and Superose 12 gel filtration; Thermomyces lanuginosus [Rezessy-Szabo 2007a]
- ammonium sulfate precipitation; Absidia sp. (in: Fungi), Acer pseudoplatanus [Li 2006, Keegstra 1970]
- ammonium sulfate precipitation, DEAE Toyopearl column chromatography, Sepharose CL-4B column chromatography, and Source 15Q PE gel filtration; Pseudoalteromonas sp. [Balabanova 2010]
- ammonium sulfate precipitation, HiTrap Q Sepharose XL column chromatography, and Sephacryl S-200 HR gel filtration; Rhizopus sp. [Cao 2007]
- ammonium sulfate precipitation, Q-Sepharose column chromatography, and Sephacryl S-300 gel filtration; Acinetobacter sp. [E 2015]
- anti-Flag M2 affinity resin column chromatography; Saccharomyces cerevisiae [Fernandez-Leiro 2010a]
- DEAE column chromatography and Fractogel SO3- gel filtration; Talaromyces flavus [Simerska 2007]
- DEAE-cellulose column chromatography and Sephadex G-100 gel filtration; Penicillium chrysogenum sp. 23 [Yakimova 2017]
- DEAE-cellulose column chromatography, Q Sepharose column chromatography, Mono Q column chromatography, and Superdex G-75 gel filtration; Diehliomyces microsporus [Yang 2015]
- DMAE column chromatography, Mono Q column chromatography and Superdex 200 gel filtration; Geobacillus stearothermophilus [Merceron 2012]
- efficient and rapid purification procedure for recombinant alpha-galactosidase A by sequential Concanavalin A-Sepharose and immobilized thio-alpha-galactoside agarose column chromatography. This procedure is especially useful for the purification of mutant forms of alpha-galactosidase A, which are not stable under conventional purification techniques. Purification of the intracellular mutant enzyme M279I, expressed in COS-7 cells within 6 h at 62% overall yield; Homo sapiens [Yasuda 2004]
- from germination seed; Tachigali multijuga [Fialho 2008]
- isoenzymes AgaS-m1, AgaS-m2, AgaS-m3 isolated from media with galactomannan and isoenzymes AgaS-b1, AgaS-b2, AgaS-b3 from media with wheat bran; Phlebia radiata [Prendecka 2003]
- multiple isoforms: alpha-Gal I, alpha-Gal II, alpha-Gal III, alpha-Gal IV; Aspergillus niger [Ademark 2001]

References:
[Brady 1967] Brady, R.O.; Gal, A.E.; Bradley, R.M.; Martensson, E. The metabolism of ceramide trihexosides. I. Purification and properties of an enzyme that cleaves the terminal galactose molecule of galactosylgalactosylglucosylceramide (1967), J. Biol. Chem., 242, 1021-1026.
[Mapes 1973a] Mapes, C.A.; Suelter, C.H.; Sweeley, C.C. Isolation and characterization of ceramide trihexosidases (form A) from human plasma (1973), J. Biol. Chem., 248, 2471-2479.
[Rietra 1972] Rietra, P.J.G.M.; Tager, J.M.; Borst, P. Detection and properties of an acid alpha-galactosidase (ceramidetrihexosidase) in normal human urine (1972), Biochim. Biophys. Acta, 279, 436-445.
[Dey 1972] Dey, P.M.; Pridham, J.B. Biochemistry of alpha-galactosidases (1972), Adv. Enzymol. Relat. Areas Mol. Biol., 36, 91-130.
[Crueger 1984] Crueger, A.; Crueger, W. Carbohydrates (1984), Biotechnology (Kieslich, K. , ed. ) Verlag Chemie, Weinheim, 6A, 421-457.
[Shibuya 1997] Shibuya, H.; Kobayashi, H.; Sato, T.; Kim, W.S.; Yoshida, S.; Kaneko, S.; Kasamo, K.; Kusakabe, I. Purification, characterization and cDNA cloning of a novel alpha-Galactosidase from Mortierella vinacea (1997), Biosci. Biotechnol. Biochem., 61, 592-598.
[Schuler 1985] Schuler, R.; Mudgett, R.E.; Mahoney, R.R. Kinetic properties of alpha-D-Galactosidase from Lactobacillus fermenti (1985), Enzyme Microb. Technol., 7, 207-211.
[Mitsutomi 1984] Mitsutomi, M.; Ohtakara, A. A simplified procedure for purification and crystallization of thermostable alpha-galactosidase from Pycnoporus cinnabarinus (1984), Agric. Biol. Chem., 48, 3153-3155.
[Civas 1984a] Civas, A.; Eberhard, R.; Le Dizet, P.; Petek, F. Glycosidases induced in Aspergillus tamarii. Secreted alpha-D-galactosidase and beta-D-mannase (1984), Biochem. J., 219, 857-863.
[Dey 1981a] Dey, P.M. alpha-Galactosidase from sweet chestnut seeds (1981), Phytochemistry, 20, 1493-1496.
[Dey 1981b] Dey, P.M.; Kaus, H. alpha-Galactosidase of Proterioochromonas malhamensis (1981), Phytochemistry, 20, 45-48.
[Bishop 1981] Bishop, D.F.; Desnick, R.F. Affinity purification of alpha-galactosidase A from human spleen, placenta, and plasma with elemination of pyrogene contamination (1981), J. Biol. Chem., 256, 1307-1316.
[Williams 1978] Williams, J.; Villaroya H.; Petek, F. alpha-Galactosidases II, III and IV from seeds of Trifolium repens (1978), Biochem. J., 175, 1069-1077.
[Dey 1994] Dey, P.M.; Wallenfels, K. Isolation and characterization of alpha-Galactosidas from Lens esculanta (1994), Eur. J. Biochem., 50, 107-112.
[Davis 1996] Davis, M.O.; Hata, D.J.; Johnson, S.A.; Walker, J.C.; Smith, D.S. Cloning, expression and characterization of a blood group B active recombinant alpha-D-galactosidase from soybean (Glycine max) (1996), Biochem. Mol. Biol. Int., 39, 471-185.
[Dhar 1994] Dhar, M.; Mitra, M.; Hata, J.; Butnariu, O.; Smith, D. Purification and characterization of Phaseolus vulgaris alpha-D-galactosidasr isozymes (1994), Biochem. Mol. Biol. Int., 34, 1055-1062.
[Kase 1998] Kase, R.; Shimmoto, M.; Itoh, K.; Utsumi, K.; Kotani, M.; Taya, C.; Yonekawa, H.; Sakuraba, H. Immunohistochemical characterization of transgenic mice highly expressing human lysosomal alpha-Galactosidas (1998), Biochim. Biophys. Acta, 1406, 260-266.
[Fridjonsson 1999] Fridjonsson, O.; Watzlawick, H.; Gehweiler, A.; Mattes, R. Thermostable alpha-Galactosidas from Bacillus stearothermophilus NUB3621: cloning, sequencing and characterization (1999), FEMS Microbiol. Lett., 176, 147-153.
[Brumer III 1999a] Brumer III, H.; Sims, P.F.G.; Sinnott.M.L. Lignocellulose degradation by Phanerochaete chrysosporium: purification and characterization of the main alpha-galactosidase (1999), Biochem. J., 339, 43-53.
[Zhu 1996] Zhu, A.; Leng.L.; Monahan, C.; Zhang, Z.; Hurst, R.; Lenny, L.; Goldstein, J. Characterization of a recombinant alpha-galactosidase for use in seroconversion from blood group B to 0 of human erythrocytes (1996), Arch. Biochem. Biophys., 327, 324-329.
[Liebl 1998] Liebl, W.; Wagner, B.; Schellhase, J. Properties of an alpha-Galactosidas, and structure of its gene galA, within an alpha- and beta-galactoside utilization gene cluster of the hyperthermophilic bacterium Thermotoga maritima (1998), Syst. Appl. Microbiol., 21, 1-11.
[Ishii 1993] Ishii, S.; Kase, R.; Sakuraba, H.; Suzuki, Y. Characterization of a mutant alpha-Galactosidas gene product for the late-onset cardiac form of fabry disease (1993), Biochem. Biophys. Res. Commun., 197, 1585-1589.
[Garro 1993] Garro, M.S.; De Giori, G.S.; De Valdez, G.F.; Oliver, G. Characterization of alpha-galactosidase from Lactobacillus fermentum (1993), J. Appl. Bacteriol., 75, 485-488.
[Coppola 1994] Coppola, G.; Yan, Y.; Hantzopoulos, P.; Segura, E.; Stroh, J.G.; Calhoun, D.H. Characterization of glycosylated and catalytically active recombinant human alpha-galactosidase A using baculovirus vector (1994), Gene, 14, 197-203.
[Ioannou 1992] Ioannou,Y.A.; Bishop, D.F.; Desnick, R.J. Overexpression of human alpha-galactosidase A results in its intracellular aggregation, crystallization in lysosomes, and selective secretion (1992), J. Cell Biol., 119, 1137-1150.
[Zaprometova 1990] Zaprometova, O.; Ulezlo, I.V.; Lakhtin, V.M. Structure and properties of a Cephalosporium acremonium alpha-galactosidase (1990), Glycoconj. J., 7, 287-300.
[Shibuya 1999] Shibuya, H.; Kobayashi, H.; Yoshida, S.; Kaneko, S.; Park, G.G.; Kusakabe, I. Purification and characterization of recombinant Mortierella vinacea alpha-galactosidase I and II expressed in Saccharomyces cerevisiae (1999), Biosci. Biotechnol. Biochem., 63, 1096-1099.
[Golubev 1993] Golubev, A.M.; Neustroev, K.N. Crystallization of alpha-galactosidase from Trichoderma reesei (1993), J. Mol. Biol., 231, 933-4.
[McCutchen 1996] McCutchen, C.M.; Duffaud, G.D.; Leduc, P.; Petersen, A.R.H.; Tayal, A.; Khan, S.A.; Kelly, R.M. Characterization of extremely thermostable enzymatic breakers (alpha-1,6-galactosidase and beta-1,4-mannanase) from the hyperthermophilic bacterium Thermotoga neapolitana 5068 for hydrolysis of guar gum (1996), Biotechnol. Bioeng., 52, 332-339.
[Prendecka 2003] Prendecka, M.; Szyjka, K.; Rogalski, J. Purification and properties of alpha-galactosidase isozymes from Phlebia radiata (2003), Acta Microbiol. Pol., 52, 25-33.
[Ishiguro 2001] Ishiguro, M.; Kaneko, S.; Kuno, A.; Koyama, Y.; Yoshida, S.; Park, G.G.; Sakakibara, Y.; Kusakabe, I.; Kobayashi, H. Purification and characterization of the recombinant Thermus sp. strain T2 alpha-galactosidase expressed in Escherichia coli (2001), Appl. Environ. Microbiol., 67, 1601-1606.
[Silvestroni 2002] Silvestroni, A.; Connes, C.; Sesma, F.; Savoy de Giori, G.; Piard, J.C. Characterization of the melA locus for alpha-galactosidase in Lactobacillus plantarum (2002), Appl. Environ. Microbiol., 68, 5464-5471.
[Ishii 2000] Ishii, S.; Suzuki, Y.; Fan, J.Q. Role of Ser-65 in the activity of alpha-galactosidase A: characterization of a point mutation (S65T) detected in a patient with Fabry disease (2000), Arch. Biochem. Biophys., 377, 228-233.
[Kase 2000] Kase, R.; Bierfreund, U.; Klein, A.; Kolter, T.; Utsumi, K.; Itoh, K.; Sandhoff, K.; Sakuraba, H. Characterization of two alpha-galactosidase mutants (Q279E and R301Q) found in an atypical variant of fabry disease (2000), Biochim. Biophys. Acta, 1501, 227-235.
[Kim 2003] Kim, W.D.; Kaneko, S.; Park, G.G.; Tanaka, H.; Kusakabe, I.; Kobayashi, H. Purification and characterization of alpha-galactosidase from sunflower seeds (2003), Biotechnol. Lett., 25, 353-358.
[Ademark 2001] Ademark, P.; Larsson, M.; Tjerneld, F.; Stalbrand, H. Multiple alpha-galactosidases from Aspergillus niger: purification, characterization and substrate specificities (2001), Enzyme Microb. Technol., 29, 441-448.
[Fujimoto 2003] Fujimoto, Z.; Kaneko, S.; Momma, M.; Kobayashi, H.; Mizuno, H. Crystal structure of rice alpha-galactosidase complexed with D-galactose (2003), J. Biol. Chem., 278, 20313-20318.
[Golubev 2004] Golubev, A.M.; Nagem, R.A.P.; Brandao Neto, J.R.; Neustroev, K.N.; Eneyskaya, E.V.; Kulminskaya, A.A.; Shabalin, K.A.; Savel‘ev, A.N.; Polikarpov, I. Crystal structure of alpha-galactosidase from Trichoderma reesei and its complex with galactose: implications for catalytic mechanism (2004), J. Mol. Biol., 339, 413-422.
[Miller 2001] Miller, E.S.; Parker, K.N.; Liebl, W.; Lam, D.; Callem, W.; Snead, M.A.; mathur, E.J.; Short, J.M.; Kelly, R.M. alpha-D-Galactosidases from Thermotoga species (2001), Methods Enzymol., 330, 246-260.
[Chen 2000a] Chen, Y.; Jin, M.; Goodrich, L.; Smith, G.; Coppola, G.; Calhoun, D.H. Purification and characterization of human alpha-galactosidase A expressed in insect cells using a baculovirus vector (2000), Protein Expr. Purif., 20, 228-236.
[Chen 2000b] Chen, Y.; Jin, M.; Egborge, T.; Coppola, G.; Andre, J.; Calhoun, D.H. Expression and characterization of glycosylated and catalytically active recombinant human alpha-galactosidase A produced in Pichia pastoris (2000), Protein Expr. Purif., 20, 472-484.
[Foucault 2006] Foucault, M.; Watzlawick, H.; Mattes, R.; Haser, R.; Gouet, P. Crystallization and preliminary X-ray diffraction studies of two thermostable alpha-galactosidases from glycoside hydrolase family 36 (2006), Acta Crystallogr. Sect. F, 62, 100-103.
[Ishii 2004] Ishii, S.; Yoshioka, H.; Mannen, K.; Kulkarni, A.B.; Fan, J.Q. Transgenic mouse expressing human mutant alpha-galactosidase A in an endogenous enzyme deficient background: a biochemical animal model for studying active-site specific chaperone therapy for Fabry disease (2004), Biochim. Biophys. Acta, 1690, 250-257.
[Soh 2006] Soh, C.P.; Ali, Z.M.; Lazan, H. Characterisation of an alpha-galactosidase with potential relevance to ripening related texture changes (2006), Phytochemistry, 67, 242-254.
[Yasuda 2004] Yasuda, K.; Chang, H.H.; Wu, H.L.; Ishii, S.; Fan, J.Q. Efficient and rapid purification of recombinant human alpha-galactosidase A by affinity column chromatography (2004), Protein Expr. Purif., 37, 499-506.
[Ishii 2007] Ishii, S.; Chang, H.H.; Kawasaki, K.; Yasuda, K.; Wu, H.L.; Garman, S.C.; Fan, J.Q. Mutant alpha-galactosidase A enzymes identified in Fabry disease patients with residual enzyme activity: biochemical characterization and restoration of normal intracellular processing by 1-deoxygalactonojirimycin (2007), Biochem. J., 406, 285-295.
[Comfort 2007] Comfort, D.A.; Bobrov, K.S.; Ivanen, D.R.; Shabalin, K.A.; Harris, J.M.; Kulminskaya, A.A.; Brumer, H.; Kelly, R.M. Biochemical analysis of Thermotoga maritima GH36 alpha-galactosidase (TmGalA) confirms the mechanistic commonality of clan GH-D glycoside hydrolases (2007), Biochemistry, 46, 3319-3330.
[Rezessy-Szabo 2007a] Rezessy-Szabo, J.M.; Nguyen, Q.D.; Hoschke, A.; Braet, C.; Hajos, G.; Claeyssens, M. A novel thermostable alpha -galactosidase from the thermophilic fungus Thermomyces lanuginosus CBS 395.62/b: Purification and characterization (2007), Biochim. Biophys. Acta, 1770, 55-62.
[Li 2007] Li, S.; Kim, W.D.; Kaneko, S.; Prema, P.A.; Nakajima, M.; Kobayashi, H. Expression of rice (Oryza sativa L. var. Nipponbare) alpha-galactosidase genes in Escherichia coli and characterization (2007), Biosci. Biotechnol. Biochem., 71, 520-526.
[Carrera-Silva 2006] Carrera-Silva, E.A.; Silvestroni, A.; LeBlanc, J.G.; Piard, J.C.; Savoy de Giori, G.; Sesma, F. A thermostable alpha-galactosidase from Lactobacillus fermentum CRL722: genetic characterization and main properties (2006), Curr. Microbiol., 53, 374-378.
[Cao 2007] Cao, Y.; Yang, P.; Shi, P.; Wang, Y.; Luo, H.; Meng, K.; Zhang, Z.; Wu, N.; Yao, B.; Fan, Y. Purification and characterization of a novel protease-resistant alpha-galactosidase from Rhizopus sp. F78 ACCC 30795 (2007), Enzyme Microb. Technol., 41, 835-841.
[Ramalingam 2007] Ramalingam, S.T.; Saraswathy, N.; Sadasivam, S.; Subha, K.; Poorani, N. Purification and properties of alpha-galactosidase from white-rot fungus Pleurotus florida (2007), Indian J. Biochem. Biophys., 44, 76-81.
[Falkoski 2006] Falkoski, D.L.; Guimaraes, V.M.; Callegari, C.M.; Reis, A.P.; de Barros, E.G.; de Rezende, S.T. Processing of soybean products by semipurified plant and microbial alpha-galactosidases (2006), J. Agric. Food Chem., 54, 10184-10190.
[Brouns 2006] Brouns, S.J.; Smits, N.; Wu, H.; Snijders, A.P; Wright, P.C.; de Vos, W.M.; van der Oost, J. Identification of a novel alpha-galactosidase from the hyperthermophilic archaeon Sulfolobus solfataricus. (2006), J. Bacteriol., 188, 2392-2399.
[Simerska 2007] Simerska, P.; Monti, D.; Cechova, I.; Pelantova, H.; Mackova, M.; Bezouska, K.; Riva, S.; Kren, V. Induction and characterization of an unusual alpha-D-galactosidase from Talaromyces flavus (2007), J. Biotechnol., 128, 61-71.
[Li 2006] Li, H.; Liang, W.Q.; Wang, Z.Y.; Luo, N.; Wu, X.Y.; Hu, J.M.; Lu, J.Q.; Zhang, X.Y.; Wu, P.C.; Liu, Y.H. Enhanced Production and Partial Characterization of Thermostable ?-galactosidase by Thermotolerant Absidia sp.WL511 in Solid-state Fermentation using Response Surface Methodology (2006), World J. Microbiol. Biotechnol., 22, 1-7.
[Cao 2009a] Cao, Y.; Wang, Y.; Meng, K.; Bai, Y.; Shi, P.; Luo, H.; Yang, P.; Zhou, Z.; Zhang, Z.; Yao, B. A novel protease-resistant alpha-galactosidase with high hydrolytic activity from Gibberella sp. F75: gene cloning, expression, and enzymatic characterization (2009), Appl. Microbiol. Biotechnol., 83, 875-884.
[Hamanaka 2008] Hamanaka, R.; Shinohara, T.; Yano, S.; Nakamura, M.; Yasuda, A.; Yokoyama, S.; Fan, J.Q.; Kawasaki, K.; Watanabe, M.; Ishii, S. Rescue of mutant alpha-galactosidase A in the endoplasmic reticulum by 1-deoxygalactonojirimycin leads to trafficking to lysosomes (2008), Biochim. Biophys. Acta, 1782, 408-413.
[Cao 2008] Cao, Y.; Huang, H.; Meng, K.; Yang, P.; Shi, P.; Wang, Y.; Luo, H.; Zhang, Z.; Wu, N.; Yao, B. Cloning and functional expression of an alpha-galactosidase from Yersinia pestis biovar Microtus str. 91001 (2008), Biosci. Biotechnol. Biochem., 72, 2203-2205.
[Anggraeni 2008] Anggraeni, A.A.; Sakka, M.; Kimura, T.; Ratanakhaokchai, K.; Kitaoka, M.; Sakka, K. Characterization of Bacillus halodurans alpha-galactosidase Mel4A encoded by the mel4A gene (BH2228) (2008), Biosci. Biotechnol. Biochem., 72, 2459-2462.
[Park 2009] Park, J.Y.; Kim, G.H.; Kim, S.S.; Ko, J.M.; Lee, J.J.; Yoo, H.W. Effects of a chemical chaperone on genetic mutations in alpha-galactosidase A in Korean patients with Fabry disease (2009), Exp. Mol. Med., 41, 1-7.
[Sugawara 2008] Sugawara, K.; Ohno, K.; Saito, S.; Sakuraba, H. Structural characterization of mutant alpha-galactosidases causing Fabry disease (2008), J. Hum. Genet., 53, 812-824.
[Dhananjay 2009] Dhananjay, S.K.; Mulimani, V.H. Three-phase partitioning of alpha-galactosidase from fermented media of Aspergillus oryzae and comparison with conventional purification techniques (2009), J. Ind. Microbiol. Biotechnol., 36, 123-128.
[Fialho 2008] Fialho, L.d.S.; Guimaraes, V.M.; Callegari, C.M.; Reis, A.P.; Barbosa, D.S.; Borges, E.E.; Moreira, M.A.; de Rezende, S.T. Characterization and biotechnological application of an acid alpha-galactosidase from Tachigali multijuga Benth. seeds (2008), Phytochemistry, 69, 2579-2585.
[Celem 2008] Celem, E.B.; Onal, S. Purification of alpha-galactosidase by affinity precipitation with alginate (2008), Prep. Biochem. Biotechnol., 38, 348-357.
[Fernandez-Leiro 2010a] Fernandez-Leiro, R.; Pereira-Rodriguez, A.; Cerdan, M.E.; Becerra, M.; Sanz-Aparicio, J. Crystallization and preliminary X-ray diffraction data of alpha-galactosidase from Saccharomyces cerevisiae (2010), Acta Crystallogr. Sect. F, 66, 44-47.
[Guce 2010] Guce, A.I.; Clark, N.E.; Salgado, E.N.; Ivanen, D.R.; Kulminskaya, A.A.; Brumer, H.; Garman, S.C. Catalytic mechanism of human alpha-galactosidase (2010), J. Biol. Chem., 285, 3625-3632.
[Cao 2009b] Cao, Y.; Wang, Y.; Luo, H.; Shi, P.; Meng, K.; Zhou, Z.; Zhang, Z.; Yao, B. Molecular cloning and expression of a novel protease-resistant GH-36 alpha-galactosidase from Rhizopus sp. F78 ACCC 30795 (2009), J. Microbiol. Biotechnol., 19, 1295-1300.
[Okuyama 2009] Okuyama, M.; Kitamura, M.; Hondoh, H.; Kang, M.S.; Mori, H.; Kimura, A.; Tanaka, I.; Yao, M. Catalytic mechanism of retaining alpha-galactosidase belonging to glycoside hydrolase family 97 (2009), J. Mol. Biol., 392, 1232-1241.
[Balabanova 2010] Balabanova, L.A.; Bakunina, I.Y.; Nedashkovskaya, O.I.; Makarenkova, I.D.; Zaporozhets, T.S.; Besednova, N.N.; Zvyagintseva, T.N.; Rasskazov, V.A. Molecular characterization and therapeutic potential of a marine bacterium Pseudoalteromonas sp. KMM 701 alpha-galactosidase (2010), Mar. Biotechnol., 12, 111-120.
[Zhou 2010] Zhou, J.; Shi, P.; Huang, H.; Cao, Y.; Meng, K.; Yang, P.; Zhang, R.; Chen, X.; Yao, B. A new beta-galactosidase from symbiotic Flavobacterium sp. TN17 reveals four residues essential for beta-galactosidase activity of gastrointestinal bacteria (2010), Appl. Microbiol. Biotechnol., 88, 1297-1309.
[Wang 2010] Wang, H.; Luo, H.; Li, J.; Bai, Y.; Huang, H.; Shi, P.; Fan, Y.; Yao, B. An alpha-galactosidase from an acidophilic Bispora sp. MEY-1 strain acts synergistically with beta-mannanase (2010), Biores. Technol., 101, 8376-8382.
[Nakai 2010] Nakai, H.; Baumann, M.J.; Petersen, B.O.; Westphal, Y.; Hachem, M.A.; Dilokpimol, A.; Duus, J.?.; Schols, H.A.; Svensson, B. Aspergillus nidulans alpha-galactosidase of glycoside hydrolase family 36 catalyses the formation of alpha-galacto-oligosaccharides by transglycosylation (2010), FEBS J., 277, 3538-3551.
[Fernandez-Leiro 2010b] Fernandez-Leiro, R.; Pereira-Rodriguez, A.; Cerdan, M.E.; Becerra, M.; Sanz-Aparicio, J. Structural analysis of Saccharomyces cerevisiae alpha-galactosidase and its complexes with natural substrates reveals new insights into substrate specificity of GH27 glycosidases (2010), J. Biol. Chem., 285, 28020-28033.
[Simila 2010] Simila, J.; Gernig, A.; Murray, P.; Fernandes, S.; Tuohy, M.G. Cloning and expression of a thermostable alpha-galactosidase from the thermophilic fungus Talaromyces emersonii in the methylotrophic yeast Pichia pastoris (2010), J. Microbiol. Biotechnol., 20, 1653-1663.
[Fredslund 2011] Fredslund, F.; Hachem, M.A.; Larsen, R.J.; S?rensen, P.G.; Coutinho, P.M.; Lo Leggio, L.; Svensson, B. Crystal structure of alpha-galactosidase from Lactobacillus acidophilus NCFM: insight into tetramer formation and substrate binding (2011), J. Mol. Biol., 412, 466-480.
[Tsukimura 2011] Tsukimura, T.; Chiba, Y.; Ohno, K.; Saito, S.; Tajima, Y.; Sakuraba, H. Molecular mechanism for stabilization of a mutant alpha-galactosidase A involving M51I amino acid substitution by imino sugars (2011), Mol. Genet. Metab., 103, 26-32.
[Peters 2010] Peters, S.; Egert, A.; Stieger, B.; Keller, F. Functional identification of Arabidopsis ATSIP2 (At3g57520) as an alkaline alpha-galactosidase with a substrate specificity for raffinose and an apparent sink-specific expression pattern (2010), Plant Cell Physiol., 51, 1815-1819.
[Bakunina 2014] Bakunina, I.Y.; Balabanova, L.A.; Golotin, V.A.; Slepchenko, L.V.; Isakov, V.V.; Rasskazov, V.A. Stereochemical course of hydrolytic reaction catalyzed by alpha-galactosidase from cold adaptable marine bacterium of genus Pseudoalteromonas (2014), Front. Chem., 2, 89.
[Zhou 2012] Zhou, J.; Dong, Y.; Li, J.; Zhang, R.; Tang, X.; Mu, Y.; Xu, B.; Wu, Q.; Huang, Z. Cloning, heterologous expression, and characterization of novel protease-resistant alpha-galactosidase from new Sphingomonas strain (2012), J. Microbiol. Biotechnol., 22, 1532-1539.
[Dedieu 2013] Dedieu, L.; Serveau-Avesque, C.; Canaan, S. Identification of residues involved in substrate specificity and cytotoxicity of two closely related cutinases from Mycobacterium tuberculosis (2013), PLoS ONE, 8, e66913.
[Merceron 2012] Merceron, R.; Foucault, M.; Haser, R.; Mattes, R.; Watzlawick, H.; Gouet, P. The molecular mechanism of thermostable beta-galactosidases AgaA and AgaB explained by X-ray crystallography and mutational studies (2012), J. Biol. Chem., 287, 39642-39652.
[Keegstra 1970] Keegstra, K.; Albersheim, P. The Involvement of glycosidases in the cell wall metabolism of suspension-cultured Acer pseudoplatanus cells (1970), Plant Physiol., 45, 675-678.
[Saad 2012] Saad, R.R.; Fawzi, E.M. Purification and characterization of a thermostable alpha-galactosidase from Thielavia terrestris NRRL 8126 in solid state fermentation (2012), Acta Biol. Hung., 63, 138-150 .
[Brumer III 1999b] Brumer III, H.; Sims, P.; Sinnott, M. Lignocellulose degradation by Phanerochaete chrysosporium Purification and characterization of the main alpha-galactosidase (1999), Biochem. J., 339, 43-53 .
[Rezessy-Szabo 2007b] Rezessy-Szabo, J.M.; Nguyen, Q.D.; Hoschke, A.; Braet, C.; Hajos, G.; Claeyssens, M. A novel thermostable alpha-galactosidase from the thermophilic fungus Thermomyces lanuginosus CBS 395.62/b purification and characterization (2007), Biochim. Biophys. Acta, 1770, 55-62 .
[Katrolia 2012] Katrolia, P.; Jia, H.; Yan, Q.; Song, S.; Jiang, Z.; Xu, H. Characterization of a protease-resistant alpha-galactosidase from the thermophilic fungus Rhizomucor miehei and its application in removal of raffinose family oligosaccharides (2012), Biores. Technol., 110, 578-586 .
[E 2015] E, S.; Potumarthi, R.; A, N.; Mangamoori, L. Purification and characterisation of intracellular alpha-galactosidases from Acinetobacter sp. (2015), 3 Biotech, 5, 925-932 .
[Yang 2015] Yang, D.; Tian, G.; Du, F.; Zhao, Y.; Zhao, L.; Wang, H.; Ng, T.B. A fungal alpha-galactosidase from Pseudobalsamia microspora capable of degrading raffinose family oligosaccharides (2015), Appl. Biochem. Biotechnol., 176, 2157-2169 .
[Solaiman 2018] Solaiman, D.; Ashby, R.; Aneja, K.; Crocker, N.; Liu, Y. Galacto-oligosaccharide hydrolysis by genetically-engineered alpha-galactosidase-producing Pseudomonas chlororaphis strains (2018), Biocatal. Agricult. Biotechnol., 13, 213-218 .
[Yakimova 2017] Yakimova, B.; Tchorbanov, B.; Stoineva, I. Alpha-galactosidase and invertase from Penicillium chrysogenum sp.23 Purification, characteristics and hydrolysis of raffinose (2017), Bulg. Chem. Commun., 49, 101-106 .
[Baffa Junior 2018] Baffa Junior, J.; Viana, P.; de Rezende, S.; Soares, N.; Guimaraes, V. Immobilization of an alpha-galactosidase from Debaryomyces hansenni UFV-1 in cellulose film and its application in oligosaccharides hydrolysis (2018), Food Bioprod. Process., 111, 30-36 .
[Citro 2016] Citro, V.; Pena-Garcia, J.; den-Haan, H.; Perez-Sanchez, H.; Del Prete, R.; Liguori, L.; Cimmaruta, C.; Lukas, J.; Cubellis, M.V.; Andreotti, G. Identification of an allosteric binding site on human lysosomal alpha-galactosidase opens the way to new pharmacological chaperones for Fabry disease (2016), PLoS ONE, 11, e0165463 .
[Golotin 2016] Golotin, V.A.; Balabanova, L.A.; Noskova, Y.A.; Slepchenko, L.V.; Bakunina, I.Y.; Vorobieva, N.S.; Terenteva, N.A.; Rasskazov, V.A. Optimization of cold-adapted alpha-galactosidase expression in Escherichia coli (2016), Protein Expr. Purif., 123, 14-18 .
[Sasaki 2021] Sasaki, Y.; Uchimura, Y.; Kitahara, K.; Fujita, K. Characterization of a GH36 alph-D-galactosidase associated with assimilation of gum arabic in Bifidobacterium longum subsp. longum JCM7052 (2021), J. Appl. Glycosci., 68, 47-52 .